Ligand: fosmidomycin
Type: natural product

Targets:
1. Plasmodium falciparum 1-deoxy-D-xylulose 5-phosphate reductoisomerase (pIC50 6.5; plasmodium falciparum dd2; [3H]-hypoxanthine incorporation assay; PMID 10477522)
2. Plasmodium falciparum 1-deoxy-D-xylulose 5-phosphate reductoisomerase (pIC50 6.4; plasmodium falciparum a2; [3H]-hypoxanthine incorporation assay; PMID 10477522)
3. Plasmodium falciparum 1-deoxy-D-xylulose 5-phosphate reductoisomerase (pIC50 6.5; plasmodium falciparum hb3; [3H]-hypoxanthine incorporation assay; PMID 10477522)